Organism: Bifidobacterium longum NCC2705
EC: 1.17.7.3
Specific function: Converts 2C-methyl-D-erythritol 2,4-cyclodiphosphate (ME-2,4cPP) into 1-hydroxy-2-methyl-2-(E)-butenyl 4-diphosphate.
Domains: GcpE (PF04551)

## Pathways
Biosynthesis of secondary metabolites (map01110); isopentenyl diphosphate biosynthesis via DXP pathway; Terpenoid backbone biosynthesis (map00900)

## Associated metabolites
2-C-Methyl-D-erythritol

## Gene Ontology
Biological process: terpenoid biosynthetic process; isopentenyl diphosphate biosynthetic process, methylerythritol 4-phosphate pathway
Molecular function: 4 iron, 4 sulfur cluster binding; iron ion binding; 4-hydroxy-3-methylbut-2-en-1-yl diphosphate synthase activity

## References
PMID 12381787

Protein: 4-hydroxy-3-methylbut-2-en-1-yl diphosphate synthase (flavodoxin) (gene ISPG, UniProt Q8G7Y6, HMDBP12250); also called 1-hydroxy-2-methyl-2-(E)-butenyl 4-diphosphate synthase